Curated chemical-gene interactions, Comparative Toxicogenomics Database
Organism: Rattus norvegicus

The compound results in increased expression of mRNA:
- Cebpb, Cebpd, Col10a1, Dnajb1, Fos, Gabbr1, Homer1, Hspa1l, Hspb1, Hsph1, Marcks, Rgs5, Rusf1, Sox11, Vof16 (PMID 20536181)
- Npy (PMID 22757684)

The compound results in decreased expression of mRNA:
- Alas2, Aph1b, Hbb-b1, Mpz, Pxmp4, S100a9, Slc6a3, Th, Tshb (PMID 20536181)

Interactions in context:
- the compound inhibits the reaction [Methamphetamine results in decreased activity of CAT protein] (PMID 37729970)
- the compound inhibits the reaction [[Phosphates co-treated with Adenine] results in increased expression of CAT protein] (PMID 30466616)
- the compound inhibits the reaction [Methamphetamine results in decreased expression of CP protein] (PMID 37729970)
- the compound inhibits the reaction [Methamphetamine results in decreased expression of F2 protein] (PMID 37729970)
- the compound inhibits the reaction [Methamphetamine results in decreased expression of IL10 protein] (PMID 37729970)
- the compound inhibits the reaction [Methamphetamine results in increased expression of IL1B protein] (PMID 37729970)
- the compound inhibits the reaction [Methamphetamine results in increased expression of IL6 protein] (PMID 37729970)
- the compound inhibits the reaction [[Phosphates co-treated with Adenine] results in increased expression of RUNX2 mRNA] (PMID 30466616)
- the compound inhibits the reaction [[Phosphates co-treated with Adenine] results in increased expression of SLC20A1 mRNA] (PMID 30466616)
- the compound inhibits the reaction [[Phosphates co-treated with Adenine] results in increased expression of SPP1 mRNA] (PMID 30466616)
- the compound inhibits the reaction [Methamphetamine results in increased expression of TNF protein] (PMID 37729970)
- UGT2B15 protein results in increased metabolism of the compound (PMID 7574722)

Effects on cell and tissue processes:
- the compound inhibits the reaction [Methamphetamine results in decreased defecation] (PMID 37729970)
- the compound inhibits the reaction [Methamphetamine affects drinking behavior] (PMID 37729970)
- the compound inhibits the reaction [Methamphetamine affects feeding behavior] (PMID 37729970)
- the compound inhibits the reaction [Methamphetamine results in decreased glutathione peroxidase activity], in Hypothalamus (PMID 37729970)
- the compound inhibits the reaction [[[Phosphates co-treated with Adenine] affects lipid catabolic process] which results in increased abundance of Malondialdehyde], in Aorta (PMID 30466616)
- the compound inhibits the reaction [[Methamphetamine results in increased lipid oxidation] which results in increased abundance of Malondialdehyde], in Hypothalamus (PMID 37729970)
- the compound inhibits the reaction [Methamphetamine results in decreased micturition] (PMID 37729970)
- the compound results in decreased negative regulation of transcription from RNA polymerase II promoter in response to stress, in Hypothalamus (PMID 28595953)
- [the compound results in decreased negative regulation of transcription from RNA polymerase II promoter in response to stress] which results in increased expression of CAMK2N1 mRNA, in Hypothalamus (PMID 28595953)
- [the compound results in decreased negative regulation of transcription from RNA polymerase II promoter in response to stress] which results in increased expression of CD24 mRNA, in Hypothalamus (PMID 28595953)
- [the compound results in decreased negative regulation of transcription from RNA polymerase II promoter in response to stress] which results in increased expression of COMT mRNA, in Hypothalamus (PMID 28595953)
- [the compound results in decreased negative regulation of transcription from RNA polymerase II promoter in response to stress] which results in increased expression of DRD1 mRNA, in Hypothalamus (PMID 28595953)
- [the compound results in decreased negative regulation of transcription from RNA polymerase II promoter in response to stress] which results in increased expression of GABRG1 mRNA, in Hypothalamus (PMID 28595953)
- [the compound results in decreased negative regulation of transcription from RNA polymerase II promoter in response to stress] which results in increased expression of GAD1 mRNA, in Hypothalamus (PMID 28595953)
- [the compound results in decreased negative regulation of transcription from RNA polymerase II promoter in response to stress] which results in increased expression of MAOB mRNA, in Hypothalamus (PMID 28595953)
- [the compound results in decreased negative regulation of transcription from RNA polymerase II promoter in response to stress] which results in increased expression of OXT mRNA, in Hypothalamus (PMID 28595953)
- [the compound results in decreased negative regulation of transcription from RNA polymerase II promoter in response to stress] which results in increased expression of P2RX4 mRNA, in Hypothalamus (PMID 28595953)
- [the compound results in decreased negative regulation of transcription from RNA polymerase II promoter in response to stress] which results in increased expression of RT1-CE12 mRNA, in Hypothalamus (PMID 28595953)
- [the compound results in decreased negative regulation of transcription from RNA polymerase II promoter in response to stress] which results in increased expression of RT1-EC2 mRNA, in Hypothalamus (PMID 28595953)
- the compound inhibits the reaction [Methamphetamine results in increased neuron death], in Hypothalamus (PMID 37729970)
- the compound inhibits the reaction [[Methamphetamine affects neurotransmitter metabolic process] which results in increased abundance of Dopamine], in Hypothalamus (PMID 37729970)
- the compound inhibits the reaction [[Methamphetamine affects neurotransmitter metabolic process] which results in increased abundance of gamma-Aminobutyric Acid], in Hypothalamus (PMID 37729970)
- the compound inhibits the reaction [[Methamphetamine affects neurotransmitter metabolic process] which results in increased abundance of Norepinephrine], in Hypothalamus (PMID 37729970)
- the compound inhibits the reaction [[Methamphetamine affects neurotransmitter metabolic process] which results in increased abundance of Serotonin], in Hypothalamus (PMID 37729970)
- the compound results in increased positive regulation of cytosolic calcium ion concentration, in HEK293 Cells (PMID 27735854)
- the compound results in decreased positive regulation of transcription from RNA polymerase II promoter in response to stress, in Hypothalamus (PMID 28595953)
- [the compound results in decreased positive regulation of transcription from RNA polymerase II promoter in response to stress] which results in decreased expression of CACNG2 mRNA, in Hypothalamus (PMID 28595953)
- [the compound results in decreased positive regulation of transcription from RNA polymerase II promoter in response to stress] which results in decreased expression of CHRNA3 mRNA, in Hypothalamus (PMID 28595953)
- [the compound results in decreased positive regulation of transcription from RNA polymerase II promoter in response to stress] which results in decreased expression of CHRNA4 mRNA, in Hypothalamus (PMID 28595953)
- [the compound results in decreased positive regulation of transcription from RNA polymerase II promoter in response to stress] which results in decreased expression of CHRNB4 mRNA, in Hypothalamus (PMID 28595953)
- [the compound results in decreased positive regulation of transcription from RNA polymerase II promoter in response to stress] which results in decreased expression of CPLX1 mRNA, in Hypothalamus (PMID 28595953)
- [the compound results in decreased positive regulation of transcription from RNA polymerase II promoter in response to stress] which results in decreased expression of GABRD mRNA, in Hypothalamus (PMID 28595953)
- [the compound results in decreased positive regulation of transcription from RNA polymerase II promoter in response to stress] which results in decreased expression of GLRA1 mRNA, in Hypothalamus (PMID 28595953)
- [the compound results in decreased positive regulation of transcription from RNA polymerase II promoter in response to stress] which results in decreased expression of GLS mRNA, in Hypothalamus (PMID 28595953)
- [the compound results in decreased positive regulation of transcription from RNA polymerase II promoter in response to stress] which results in decreased expression of GRM2 mRNA, in Hypothalamus (PMID 28595953)
- [the compound results in decreased positive regulation of transcription from RNA polymerase II promoter in response to stress] which results in decreased expression of GRM4 mRNA, in Hypothalamus (PMID 28595953)
- [the compound results in decreased positive regulation of transcription from RNA polymerase II promoter in response to stress] which results in decreased expression of KCNMA1 mRNA, in Hypothalamus (PMID 28595953)
- [the compound results in decreased positive regulation of transcription from RNA polymerase II promoter in response to stress] which results in decreased expression of RAB3A mRNA, in Hypothalamus (PMID 28595953)
- [the compound results in decreased positive regulation of transcription from RNA polymerase II promoter in response to stress] which results in decreased expression of RT1-S3 mRNA, in Hypothalamus (PMID 28595953)
- [the compound results in decreased positive regulation of transcription from RNA polymerase II promoter in response to stress] which results in decreased expression of SLC17A6 mRNA, in Hypothalamus (PMID 28595953)
- [the compound results in decreased positive regulation of transcription from RNA polymerase II promoter in response to stress] which results in decreased expression of SLC5A7 mRNA, in Hypothalamus (PMID 28595953)
- the compound inhibits the reaction [Methamphetamine results in decreased superoxide dismutase activity], in Hypothalamus (PMID 37729970)
- the compound inhibits the reaction [Methamphetamine results in decreased superoxide-generating NADPH oxidase activity], in Hypothalamus (PMID 37729970)

Compound: linalool (MeSH C018584)
